phloem, root
Arabidopsis thaliana, GreenCells

Tissue: root

Published markers (1):
- PP2-A1 (phloem protein 2-A1): ATPP2-A1; https://doi.org/10.1016/j.molp.2019.04.004
